HTR1D (Homo sapiens): relations recorded in Comparative Toxicogenomics Database
Gene-to-gene relations here were derived automatically, often by joining two papers through a shared chemical. They need not mean that one gene acts on the other.

HTR1D catalyses a step that precedes the step catalysed by SLC18A1 [PMID 8245983, 17203304]; SLC18A2 [PMID 15475732, 17203304]; SLC22A3 [PMID 17203304, 20858707]; SLC29A4 [PMID 17203304, 20858707]; SLC6A3 [PMID 17203304, 17250655]; SLC6A4 [PMID 15972295, 16476009, 17203304, 20452607, 24841869, 29908239 and 1 more]; STXBP3 [PMID 17203304, 18556422].
HTR1D changes the state of BID [PMID 11076827, 17203304]; CXCL8 [PMID 15802305, 17203304]; HTR1A [PMID 17203304, 30102254]; HTR1B [PMID 17203304, 20204739, 30102254]; HTR1E [PMID 17203304, 30102254]; HTR1F [PMID 17203304, 30102254]; HTR2A [PMID 16314884, 17203304]; HTR2B [PMID 9857084, 17203304, 27449567]; HTR3A [PMID 17203304, 17360702]; HTR3B [PMID 17203304, 17360702]; HTR7 [PMID 17203304]; IL12B [PMID 15802305, 17203304]; IL1B [PMID 15802305, 17203304]; IL6 [PMID 15802305, 17203304]; PTK2 [PMID 17203304, 24650663]; SLC18A2 [PMID 7912402, 17203304]; SLC6A4 [PMID 16272152, 17203304, 20204739]; TNF [PMID 15802305, 17203304].
HTR1D controls production of serotonin [PMID 17203304].
HTR1D has its state changed by CXCL8 [PMID 25435355, 28238931]; HSPA1A [PMID 25435355, 31730894].
HTR1D is affected by (-)-epigallocatechin 3-gallate [PMID 22079256]; 2-palmitoylglycerol [PMID 37199045]; 3,3',5,5'-tetrabromobisphenol A [PMID 33476716]; 3-[4-(3-chlorophenyl)piperazin-1-yl]-1,1-diphenylpropan-2-ol; N(alpha)-methyl-L-tryptophan [PMID 31054353]; Resveratrol [PMID 23557933]; benzo[a]pyrene [PMID 25435355, 27901495]; bisphenol A [PMID 25181051, 31601247, 31715268, 33476716, 36851052]; butanal [PMID 26079696]; cannabidiol [PMID 33244087]; ethanol [PMID 23378141]; ethylparaben [PMID 37690743]; folic acid [PMID 23378141]; fulvestrant [PMID 31601247]; naratriptan; nickel sulfate [PMID 22714537]; potassium chromate [PMID 22079256]; tetrachloromethane [PMID 11566570, 16644059].